Reactions and enzymes of one metabolic pathway
1. selenophosphate + 5-methylaminomethyl-2-(S-geranyl)thiouridine34 in tRNA = 5-methylaminomethyl-2-(Se-phospho)selenouridine34 in tRNA + (2E)-3,7-dimethylocta-2,6-diene-1-thiol
   enzyme: no enzyme assigned; tRNA 2-selenouridine synthase (EC 2.9.1.3) [Escherichia coli K-12 selU]
   note: natural substrates, nucleotide
   ids: MetaCyc RXN-20756; BRENDA BR53032
2. 2-thiouridine34 in tRNA + GTP + 5,10-methylenetetrahydrofolate + glycine + H2O + oxidized electron carrier = 5-carboxymethylaminomethyl-2-thiouridine34 in tRNA + GDP + phosphate + 7,8-dihydrofolate + H+ + reduced two electron carrier
   enzyme: no enzyme assigned
   note: The precise mechanism for this complex tRNA modification reaction has not been elucidated yet. The reaction is believed to proceed via an as-yet unidentified intermediate. It is possible that the required FAD cofactor is in fact a co-substrate of this reaction.; natural substrates, generic, nucleotide
   ids: MetaCyc RXN-18710
3. geranyl diphosphate + 5-[(methylamino)methyl]-2-thiouridine34 in tRNA = 5-methylaminomethyl-2-(S-geranyl)thiouridine34 in tRNA + diphosphate
   enzyme: no enzyme assigned
   note: natural substrates, nucleotide
   ids: MetaCyc RXN-20755
4. L-cysteine + [TusA]-L-cysteine = L-alanine + [TusA sulfur-carrier protein]-S-sulfanyl-L-cysteine
   enzyme: cysteine desulfurase (EC 2.8.1.7) [Homo sapiens NFS1; Mus musculus Nfs1; Saccharomyces cerevisiae S288C NFS1; Escherichia coli K-12 csdA, iscS, sufS; Arabidopsis thaliana NFS2, NIFS1; Bacillus subtilis subsp. subtilis str. 168 iscS1, iscS2, nifS, sufS]
   note: natural substrates, protein
   ids: MetaCyc RXN-22700
5. uridine34 in tRNA + [tRNA-uridine 2-sulfurtransferase]-S-sulfanyl-L-cysteine + ATP + reduced two electron carrier = 2-thiouridine34 in tRNA + [tRNA-uridine 2-sulfurtransferase]-L-cysteine + AMP + diphosphate + oxidized electron carrier + H+
   enzyme: tRNA-uridine 2-sulfurtransferase (EC 2.8.1.13) [Saccharomyces cerevisiae S288C SLM3; Escherichia coli K-12 mnmA; Bacillus subtilis subsp. subtilis str. 168 mnmA]
   note: natural substrates, generic, nucleotide, protein
   ids: MetaCyc RXN0-2023
6. S-adenosyl-L-methionine + 5-(aminomethyl)-2-thiouridine34 in tRNA = S-adenosyl-L-homocysteine + 5-[(methylamino)methyl]-2-thiouridine34 in tRNA + H+
   enzyme: tRNA 5-(aminomethyl)-2-thiouridylate-methyltransferase (EC 2.1.1.61) [Escherichia coli K-12 mnmC; Arabidopsis thaliana At1g16445; Bacillus subtilis subsp. subtilis str. 168 mnmM]
   note: natural substrates, nucleotide
   ids: MetaCyc RXN0-5144
7. 5-methylaminomethyl-2-(Se-phospho)selenouridine34 in tRNA + H2O = 5-methylaminomethyl-2-selenouridine34 in tRNA + phosphate
   enzyme: tRNA 2-selenouridine synthase (EC 2.9.1.3) [Escherichia coli K-12 selU]; no enzyme assigned
   note: natural substrates, nucleotide
   ids: MetaCyc RXN-20757; BRENDA BR53033
8. 5-carboxymethylaminomethyl-2-thiouridine34 in tRNA + H2O + FAD + H+ = 5-(aminomethyl)-2-thiouridine34 in tRNA + glyoxylate + FADH2
   enzyme: no enzyme assigned
   note: natural substrates, nucleotide
   ids: MetaCyc RXN0-7081
9. [TusA sulfur-carrier protein]-S-sulfanyl-L-cysteine + [TusD]-L-cysteine = [TusA]-L-cysteine + [TusD sulfur-carrier protein]-S-sulfanyl-L-cysteine
   enzyme:  (EC 2.8.1)
   note: natural substrates, protein
   ids: MetaCyc RXN-18709
10. [TusE sulfur carrier protein]-S-sulfanylcysteine + [tRNA-uridine 2-sulfurtransferase]-L-cysteine = [tRNA-uridine 2-sulfurtransferase]-S-sulfanyl-L-cysteine + [TusE sulfur carrier protein]-L-cysteine
   enzyme:  (EC 2.8.1)
   note: natural substrates, nucleotide, protein
   ids: MetaCyc RXN-22699
11. [TusD sulfur-carrier protein]-S-sulfanyl-L-cysteine + [TusE sulfur carrier protein]-L-cysteine = [TusD]-L-cysteine + [TusE sulfur carrier protein]-S-sulfanylcysteine
   enzyme:  (EC 2.8.1)
   note: natural substrates, protein
   ids: MetaCyc RXN-18708
Gene names in square brackets are Swiss-Prot proteins with that EC number.

Pathway: tRNA-uridine 2-thiolation and selenation (bacteria) (MetaCyc pathway; reactions matched in BKMS-react)